MNXR170747: glycogenin glucosyltransferase

Reaction: [1,4-alpha-D-glucosyl](n)-L-tyrosyl-[glycogenin] (MNXM1088923) + UDP-alpha-D-glucose (MNXM1364019) = [1,4-alpha-D-glucosyl](n+1)-L-tyrosyl-[glycogenin] (MNXM1088924) + UDP (MNXM1102128)
Not balanced or not checked.
Compounds:
- [1,4-alpha-D-glucosyl](n)-L-tyrosyl-[glycogenin] (MNXM1088923; rheaP:14606)
- UDP-alpha-D-glucose (MNXM1364019; chebi:58885), C15H22N2O17P2, charge -2, SMILES O=C1C=CN([C@@H]2O[C@H](COP(=O)([O-])OP(=O)([O-])O[C@H]3O[C@H](CO)[C@@H](O)[C@H](O)[C@H]3O)[C@@H](O)[C@H]2O)C(=O)N1
- [1,4-alpha-D-glucosyl](n+1)-L-tyrosyl-[glycogenin] (MNXM1088924; rheaP:14607)
- UDP (MNXM1102128; chebi:58223), C9H11N2O12P2, charge -3, SMILES O=C1C=CN([C@@H]2O[C@H](COP(=O)([O-])OP(=O)([O-])[O-])[C@@H](O)[C@H]2O)C(=O)N1
EC numbers: 2.4.1.186 (glycogenin glucosyltransferase)

The same reaction in each source database:
- Rhea 56560: [1,4-alpha-D-glucosyl](n)-L-tyrosyl-[glycogenin] + UDP-alpha-D-glucose = [1,4-alpha-D-glucosyl](n+1)-L-tyrosyl-[glycogenin] + UDP + H(+)
